PIPs transport between early and late endosome membranes

Organism: Homo sapiens
Source: Reactome R-HSA-1660502; GO: phospholipid translocation (GO:0045332)

The maturation of the early endosome compartment into a late endosome is triggered by the presence of phosphoinositide phosphatidylinositol 3,5-bisphosphate (PI(3,5)P2) (Cabezas et al. 2006, Ikonomov et al. 2006, Ikonomov et al. 2001).
PMID: 16448788, 16510848, 11285266

Part of: PI Metabolism

Steps:

Step 1. Presence of PI(3,5)P2 stimulates the maturation of the early endosome into the late endosome
Equation: PI(3,5)P2 [early endosome membrane] → PI(3,5)P2 [late endosome membrane]
The presence of phosphatidylinositol 3,5-bisphosphate (PI(3,5)P2) in the early endosome membrane stimulates the vesicle maturation into the late endosome (Cabezas et al. 2006, Ikonomov et al. 2006, Ikonomov et al. 2001).
Where:
  PI(3,5)P2 = 1-phosphatidyl-1D-myo-inositol 3,5-bisphosphate(5-)
PMID: 16448788, 16510848, 11285266
Follows, from another pathway: PI(3,5)P2 transports from the early endosome membrane to the Golgi membrane (in PIPs transport between early endosome and Golgi membranes)
Leads on, in another pathway, to: PI(3,5)P2 transports from the late endosome membrane to the Golgi membrane (in PIPs transport between late endosome and Golgi membranes); PI(3,5)P2 is dephosphorylated to PI5P by MTM proteins at the late endosome membrane (in Synthesis of PIPs at the late endosome membrane); PI(3,5)P2 is dephosphorylated to PI3P by FIG4 at the late endosome membrane (in Synthesis of PIPs at the late endosome membrane)